Reaction: Ribulosamine-Thioredoxin A + ATP = Ribulosamine-Thioredoxin A-3-phosphate + ADP
Not balanced or not checked.

The same reaction in each source database:
- SABIO-RK: ATP + Ribulosamine-Thioredoxin A = ADP + Ribulosamine-Thioredoxin A-3-phosphate

Names: protein-ribulosamine 3-kinase
EC numbers: 2.7.1.172 (protein-ribulosamine 3-kinase)
Source identifiers: SABIO-RK 12618
MetaNetX MNXR131412
